microRNA: hsa-miR-6743-5p
Species: Homo sapiens
Database: miRTarBase
Content: experimentally tested microRNA to target interactions; genes are those of the organism named

Weak evidence from HITS-CLIP, PMID 19536157 (4):
- CCDC106 (coiled-coil domain containing 106)
- FSTL3 (follistatin like 3)
- BLVRA (biliverdin reductase A)
- SYT13 (synaptotagmin 13)

Weak evidence from HITS-CLIP, PMID 22927820 (1):
PKD1

Weak evidence from HITS-CLIP, PMID 23313552 (4):
- ABHD14A-ACY1 (ABHD14A-ACY1 readthrough)
- ACY1 (aminoacylase 1)
- ARID5B (AT-rich interaction domain 5B)
- TMEM192 (transmembrane protein 192)

Weak evidence from HITS-CLIP, PMID 23824327 (2):
MGAT5, CCDC121

Weak evidence from HITS-CLIP, PMID 24906430 (1):
HS6ST3

Weak evidence from HITS-CLIP, PMID 28735896 (1):
ZBTB34

Weak evidence from PAR-CLIP, PMID 20371350 (4):
ARHGDIA LIPG SOX4 TMCC1

Weak evidence from PAR-CLIP, PMID 21572407 (3):
- PPIL1 (peptidylprolyl isomerase like 1)
- HBP1 (HMG-box transcription factor 1)
- RAF1 (Raf-1 proto-oncogene, serine/threonine kinase)

Weak evidence from PAR-CLIP, PMID 22012620 (3):
- MTFR1L (mitochondrial fission regulator 1 like)
- PUM2 (pumilio RNA binding family member 2)
- ZNF563 (zinc finger protein 563)

Weak evidence from PAR-CLIP, PMID 23446348 (7):
- ACTG1 (actin gamma 1)
- ANKRD52 (ankyrin repeat domain 52)
- CALM3 (calmodulin 3)
- HOXB6 (homeobox B6)
- MED28 (mediator complex subunit 28)
- OGT (O-linked N-acetylglucosamine (GlcNAc) transferase)
- SRM (spermidine synthase)

Weak evidence from PAR-CLIP, PMID 23592263 (39):
PEDS1, NAV1, GPRIN1, KRT80, NOS1AP, CAPN15, MBD6, PSMD11, URM1, CAMK2A, ADISSP, WIPF2, PHF12, CTDNEP1, SREBF2, SLC29A1, PGAM4, KLHL38, UBE2V1, UBQLN4, MTRF1L, U2AF2, MNT, TMPRSS5, TMEM91,
B4GALNT4, ZC3HAV1L, STRN4, MRPL34, UST, TUBB2A, MSANTD3, SLC4A2, MKNK2, PAX2, PEDS1-UBE2V1, HIVEP3, MDM4, NPTXR

Weak evidence from PAR-CLIP, PMID 23708386 (1):
MEF2D

Weak evidence from PAR-CLIP, PMID 24398324 (2):
NSD1 SPATA2

Weak evidence from PAR-CLIP, PMID 26701625 (27):
- AGAP1 (ArfGAP with GTPase domain, ankyrin repeat and PH domain 1)
- AHDC1 (AT-hook DNA binding motif containing 1)
- ASB16 (ankyrin repeat and SOCS box containing 16)
- CEBPB (CCAAT enhancer binding protein beta)
- CHD3 (chromodomain helicase DNA binding protein 3)
- ELFN2 (extracellular leucine rich repeat and fibronectin type III domain containing 2)
- HSP90AB1 (heat shock protein 90 alpha family class B member 1)
- KMT2B (lysine methyltransferase 2B)
- LASP1 (LIM and SH3 protein 1)
- MAFK (MAF bZIP transcription factor K)
- MIDN (midnolin)
- MYH9 (myosin heavy chain 9)
- NACC1 (nucleus accumbens associated 1)
- NFIC (nuclear factor I C)
- NLGN2 (neuroligin 2)
- PEA15 (proliferation and apoptosis adaptor protein 15)
- PGAM1 (phosphoglycerate mutase 1)
- POLL (DNA polymerase lambda)
- PRAG1 (PEAK1 related, kinase-activating pseudokinase 1)
- RBM20 (RNA binding motif protein 20)
- RHBDF2 (rhomboid 5 homolog 2)
- RNF187 (ring finger protein 187)
- RPL7L1 (ribosomal protein L7 like 1)
- SFN (stratifin)
- STIP1 (stress induced phosphoprotein 1)
- SZRD1 (SUZ RNA binding domain containing 1)
- TUBB (tubulin beta class I)

Weak evidence from PAR-CLIP, PMID 27292025 (5):
- ATP6V1E1 (ATPase H+ transporting V1 subunit E1)
- CRCP (CGRP receptor component)
- IL31RA (interleukin 31 receptor A)
- MFGE8 (milk fat globule EGF and factor V/VIII domain containing)
- TPRA1 (transmembrane protein adipocyte associated 1)
